Organism: Mus musculus
Source: miRTarBase
Content: experimentally tested microRNA to target interactions; genes are those of the organism named

Weak evidence from HITS-CLIP聽, PMID 24038734 (1):
- Thbs1 (thrombospondin 1)

microRNA: hsa-miR-379-3p
